Reaction class: C1x-C1x:C5x+*-*+O7x:C8y-C8y; C5x-C7x:C1x+*-*+O7x:C1x+O5x-C1x+O6a
KEGG reaction class RC00278 (atom-type changes at the reaction centre, the different atoms and the matched atoms)

Substrate-product pairs
- 2-Indanone / 3-Isochromanone

Reactions
- 2 2-Indanone + Oxygen + 2 NADH + 2 H+ <=> 2 3-Isochromanone + 2 NAD+ (R05437)
- 2 2-Indanone + Oxygen + 2 NADPH + 2 H+ <=> 2 3-Isochromanone + 2 NADP+ (R05438)

Pathways
- Polycyclic aromatic hydrocarbon degradation (rn00624)
